# heparanase 2
KEGG ortholog K07965
Symbol: HPSE2
EC: 3.2.1.-

Reactions catalysed:
* Heparan sulfate + H2O <=> Heparan sulfate + G13034 (R07811)

Pathways:
* Glycosaminoglycan degradation (map00531)
* Metabolic pathways (map01100)
* Proteoglycans in cancer (map05205)

Modules:
* Heparan sulfate degradation (M00078)

Diseases:
* Urofacial syndrome (H00753)

Functional classification:
* KEGG Orthology (KO) > Brite Hierarchies > Protein families: signaling and cellular processes > Glycosaminoglycan binding proteins
* Glycosaminoglycan binding proteins > Heparan sulfate / Heparin > Enzymes

Genes in model organisms:
* Homo sapiens (human): HPSE2
* Mus musculus (house mouse): Hpse2
* Rattus norvegicus (rat): Hpse2
* Danio rerio (zebrafish): hpse2

Cross-references:
* GO: 0030305

References:
* Mehta PV. Value of cyclic hormonal assessment by vaginal cytology in infertile women. J Obstet Gynaecol India 26:111-6 (1976) PMID:1027606
